EC 2.3.2.38: (sulfonamide-N)(L-isoleucyl)altemicidin (3R)-3-methyl-L-phenylalanyl-transferase

Class: Transferases (EC 2.-.-.-) > Acyltransferases (EC 2.3.-.-) > Aminoacyltransferases (EC 2.3.2.-)
Reaction catalysed:
- SB-203207 + (3R)-3-methyl-L-phenylalanyl-[peptidyl carrier-protein] = SB-203208 + holo-[peptidyl-carrier protein]
Rhea reactions: SB-203207 + (3R)-3-methyl-L-phenylalanyl-[peptidyl carrier-protein] = SB-203208 + holo-[peptidyl-carrier protein] (RHEA:82299)
Comments:
- The enzyme, characterized from the bacterium Streptomyces sioyaensis, catalyzes the last step in the biosynthesis of the monoterpene alkaloid SB-203208.
Pathways recorded on its proteins:
- Antibiotic biosynthesis (1)

Swiss-Prot proteins (1 in 1 organisms):
- Streptomyces sp: sbzC (P0DY33)
